A pathway in Homo sapiens.

How the pathway is wired:
- Glycerophospholipids -> alpha-Linolenic acid (catalysed by (PLA2G5, PLA2G6, PLA2G4A, PLA2G4B))
- Glycerophospholipids -> Linoleic acid (catalysed by (PLA2G5, PLA2G6, PLA2G4A, PLA2G4B))
- Glycerophospholipids -> Arachidonic acid (catalysed by (PLA2G5, PLA2G6, PLA2G4A, PLA2G4B))
- alpha-Linolenic acid -> CoA(18:3(9Z,12Z,15Z)) (catalysed by (ACSL1, ACSL3, ACSL4))
- CoA(18:3(9Z,12Z,15Z)) -> CoA(18:4(6Z,9Z,12Z,15Z)) (catalysed by FADS2)
- CoA(18:3(9Z,12Z,15Z)) -> CoA(20:3(11Z,14Z,17Z)) (dashed line; Multistep process (as indicated in original LipidMaps PW))
- CoA(18:4(6Z,9Z,12Z,15Z)) -> Stearidonic acid
- CoA(18:4(6Z,9Z,12Z,15Z)) -> CoA(20:4(8Z,11Z,14Z,17Z)) (catalysed by (ELOVL2, ELOVL5))
- CoA(20:4(8Z,11Z,14Z,17Z)) -> CoA(20:5) (catalysed by FADS1)
- CoA(20:4(8Z,11Z,14Z,17Z)) -> 20:4(8Z,11Z,14Z,17Z)
- CoA(20:5) -> 20:5(5Z,8Z,11Z,14Z,17Z) (catalysed by (ACOT1, ACOT2))
- CoA(20:5) -> CoA(22:5(7Z,10Z,13Z,16Z,19Z)) (catalysed by (ELOVL2, ELOVL5))
- CoA(22:5(7Z,10Z,13Z,16Z,19Z)) -> CoA(22:6) (dashed line; Multistep process (as indicated in original LipidMaps PW))
- CoA(22:5(7Z,10Z,13Z,16Z,19Z)) -> 22:5(7Z,10Z,13Z,16Z,19Z)
- CoA(22:5(7Z,10Z,13Z,16Z,19Z)) -> CoA(24:5(9Z,12Z,15Z,18Z,21Z)) (catalysed by (ELOVL2, ELOVL5))
- CoA(22:6) -> DHA
- CoA(24:5(9Z,12Z,15Z,18Z,21Z)) -> CoA(24:6) (catalysed by FADS2)
- CoA(24:5(9Z,12Z,15Z,18Z,21Z)) -> 24:5(9Z,12Z,15Z,18Z,21Z)
- CoA(24:6) -> CoA(22:6) (catalysed by (ACOX1, ACOX3))
- CoA(24:6) -> 24:6(6Z,9Z,12Z,15Z,18Z,21Z)
- CoA(20:3(11Z,14Z,17Z)) -> CoA(20:4(8Z,11Z,14Z,17Z)) (catalysed by FADS2)
- CoA(20:3(11Z,14Z,17Z)) -> 20:3(11Z,14Z,17Z)
- Linoleic acid -> CoA(18:2(9Z,12Z)) (catalysed by (ACSL1, ACSL3, ACSL4))
- CoA(18:2(9Z,12Z)) -> CoA(18:3(6Z,9Z,12Z)) (catalysed by FADS2)
- CoA(18:2(9Z,12Z)) -> CoA(20:2(11Z,14Z)) (catalysed by (ELOVL2, ELOVL5))
- CoA(18:3(6Z,9Z,12Z)) -> gamma-Linolenic acid (catalysed by (ACOT1, ACOT2))
- CoA(18:3(6Z,9Z,12Z)) -> CoA(20:3(8Z,11Z,14Z)) (catalysed by (ELOVL2, ELOVL5))
- CoA(20:3(8Z,11Z,14Z)) -> Arachidonoyl-CoA (catalysed by FADS1)
- CoA(20:3(8Z,11Z,14Z)) -> Bishomo-gamma-linolenic acid
- Arachidonoyl-CoA <-> Arachidonic acid
- Arachidonoyl-CoA -> CoA(22:4) (catalysed by (ELOVL2, ELOVL5))
- CoA(22:4) -> CoA(22:5(4Z,7Z,10Z,13Z,16Z)) (dashed line; Multistep process (as indicated in original LipidMaps PW))
- CoA(22:4) -> 22:4(7Z,10Z,13Z,16Z)
- CoA(22:4) -> CoA(24:4) (catalysed by (ELOVL2, ELOVL5))
- CoA(22:5(4Z,7Z,10Z,13Z,16Z)) -> 22:5(4Z,7Z,10Z,13Z,16Z)
- CoA(24:4) -> CoA(24:5(6Z,9Z,12Z,15Z,18Z)) (catalysed by FADS2)
- CoA(24:4) -> 24:4(9Z,12Z,15Z,18Z)
- CoA(24:5(6Z,9Z,12Z,15Z,18Z)) -> CoA(22:5(4Z,7Z,10Z,13Z,16Z)) (catalysed by (ACOX1, ACOX3))
- CoA(24:5(6Z,9Z,12Z,15Z,18Z)) -> 24:5(6Z,9Z,12Z,15Z,18Z)
- CoA(20:2(11Z,14Z)) -> 20:2(11Z,14Z)
- CoA(20:2(11Z,14Z)) -> CoA(22:2(13Z,16Z)) (catalysed by (ELOVL2, ELOVL5))
- CoA(22:2(13Z,16Z)) -> 22:2(13Z,16Z)
- From the diet -> Linoleic acid (dashed line)
- From the diet -> alpha-Linolenic acid (dashed line)

Members (15): FADS2, ACSL1, PLA2G5, PLA2G6, PLA2G4A, PLA2G4B, ACSL3, ACSL4, ELOVL2, ELOVL5, FADS1, ACOX1, ACOX3, ACOT1, ACOT2

Compounds: Glycerophospholipids, Arachidonic acid, Linoleic acid, CoA(18:2(9Z,12Z)), CoA(18:3(6Z,9Z,12Z)), CoA(20:2(11Z,14Z)), CoA(20:3(8Z,11Z,14Z)), Arachidonoyl-CoA, gamma-Linolenic acid, CoA(22:4), CoA(24:4), 20:2(11Z,14Z), Bishomo-gamma-linolenic acid, CoA(22:5(4Z,7Z,10Z,13Z,16Z)), alpha-Linolenic acid, CoA(18:3(9Z,12Z,15Z)), CoA(18:4(6Z,9Z,12Z,15Z)), CoA(20:4(8Z,11Z,14Z,17Z)), CoA(20:5), CoA(22:5(7Z,10Z,13Z,16Z,19Z)), CoA(22:6), CoA(24:5(9Z,12Z,15Z,18Z,21Z)), CoA(24:6), DHA, 24:6(6Z,9Z,12Z,15Z,18Z,21Z), 24:5(9Z,12Z,15Z,18Z,21Z), 22:5(7Z,10Z,13Z,16Z,19Z), 20:5(5Z,8Z,11Z,14Z,17Z), 20:4(8Z,11Z,14Z,17Z), Stearidonic acid, 22:5(4Z,7Z,10Z,13Z,16Z), 22:4(7Z,10Z,13Z,16Z), 24:4(9Z,12Z,15Z,18Z), CoA(22:2(13Z,16Z)), 22:2(13Z,16Z), CoA(20:3(11Z,14Z,17Z)), 20:3(11Z,14Z,17Z), CoA(24:5(6Z,9Z,12Z,15Z,18Z)), 24:5(6Z,9Z,12Z,15Z,18Z)

This is the pathway: Omega-3 / omega-6 fatty acid synthesis
Homo sapiens pathway, WikiPathways WP4723
This pathway was inferred from Mus musculus pathway [WP4350_106336.gpml] with a 94.0% conversion rate.
Classified as: amino acid metabolic pathway; fatty acid elongation pathway; fatty acid metabolic pathway; fatty acid omega degradation pathway; unsaturated fatty acid biosynthetic pathway

This pathway is inspired by the Lipidmaps>Omega-3 and omega-6 fatty acids) [1].
Omega-3 and omega-6 FAs (Fatty acids) are important fats obtained from diet, and are both polyunsaturated (indicating many double bonds in the lipid tail).The position of the double bond is given in the name of the lipid, for example 22:2(13Z,16Z) means a tail length of 22 carbons, with 2 double bond. One double bond is at the 13 Carbon, the second on the 16th.This number is counted from the tail end of the lipid chain (indicating that the example lipid is a 22 - 16 = omega-6 FA).

Notes on components:
- Arachidonoyl-CoA: aka CoA(20:4)
- 20:2(11Z,14Z): aka 11,14-eicosadienoic acid
- Stearidonic acid: aka 5,8,11,14,17-eicosapentaenoic acid
- 22:2(13Z,16Z): aka 13,16-docodadienoic acid
- 20:3(11Z,14Z,17Z): AKA 11,14,17-eicosatrienoic acid
References:
- Dennis EA et al. (2010) A mouse macrophage lipidome. J Biol Chem. PMID 20923771